2,4-dioxopentanoate acetylhydrolase
KEGG reaction R00324
Also called: acetylpyruvate acetylhydrolase

[Equation]
Acetylpyruvate + H2O <=> Acetate + Pyruvate

[Compounds]
* H2O (C00001, H2O)
* Pyruvate (C00022, C3H4O3)
* Acetate (C00033, C2H4O2)
* Acetylpyruvate (C02132, C5H6O4)

[Substrate-product pairs]
* Pyruvate / Acetylpyruvate (RC00326)
* Acetate / Acetylpyruvate (RC01318)

[Enzymes]
* acetylpyruvate hydrolase (EC 3.7.1.6)

[Cross-references]
* RHEA: 16100
